Curated chemical-gene interactions, Comparative Toxicogenomics Database
Organism: Acanthopagrus schlegelii

The compound results in increased expression of mRNA:
- HSP70 (PMID 16780970)

Compound: Copper (MeSH D003300)
